Organism: Homo sapiens
General function: Involved in guanyl-nucleotide exchange factor activity
Specific function: Guanine nucleotide exchange factor (GEF)
Domains: RasGEF (PF00617), RasGEF_N (PF00618)

Associated metabolites
Guanosine triphosphate; Guanosine diphosphate; Guanosine monophosphate

Gene Ontology
Component: cell part; intracellular
Function: guanyl-nucleotide exchange factor activity; gtpase regulator activity; nucleoside-triphosphatase regulator activity; enzyme regulator activity
Process: small gtpase mediated signal transduction; biological regulation; regulation of small gtpase mediated signal transduction; regulation of signal transduction; regulation of cell communication; intracellular signal transduction; regulation of biological process; regulation of cellular process; signal transduction

References
PMID 14702039, PMID 15489334

Protein: Ras-GEF domain-containing family member 1C (gene RASGEF1C, UniProt Q8N431, HMDBP11506, locus 5q35.3)